Drug: Dibucaine (USP)
KEGG drug D00733
Also called: Cinchocaine (INN); Nupercaine (TN)

Properties
Formula: C20H29N3O2
Exact mass: 343.2260
Mol weight: 343.46

Efficacy
Anesthetic (local)

Targets
SCN1A
SCN2A
SCN3A
SCN4A
SCN5A
SCN8A
SCN9A
SCN10A
SCN11A

Pathways of the targets
Dopaminergic synapse (hsa04728)

Class
Neuropsychiatric agent
DG02030  Anesthetics
DG01675  Local anesthetic
DG01673  Amide type local anesthetic

Classification
Anatomical Therapeutic Chemical (ATC) classification > C CARDIOVASCULAR SYSTEM > C05 VASOPROTECTIVES > C05A AGENTS FOR TREATMENT OF HEMORRHOIDS AND ANAL FISSURES FOR TOPICAL USE > C05AD Local anesthetics > C05AD04 Cinchocaine
Anatomical Therapeutic Chemical (ATC) classification > D DERMATOLOGICALS > D04 ANTIPRURITICS, INCL. ANTIHISTAMINES, ANESTHETICS, ETC. > D04A ANTIPRURITICS, INCL. ANTIHISTAMINES, ANESTHETICS, ETC. > D04AB Anesthetics for topical use > D04AB02 Cinchocaine
Anatomical Therapeutic Chemical (ATC) classification > N NERVOUS SYSTEM > N01 ANESTHETICS > N01B ANESTHETICS, LOCAL > N01BB Amides > N01BB06 Cinchocaine
Anatomical Therapeutic Chemical (ATC) classification > S SENSORY ORGANS > S01 OPHTHALMOLOGICALS > S01H LOCAL ANESTHETICS > S01HA Local anesthetics > S01HA06 Cinchocaine
Anatomical Therapeutic Chemical (ATC) classification > S SENSORY ORGANS > S02 OTOLOGICALS > S02D OTHER OTOLOGICALS > S02DA Analgesics and anesthetics > S02DA04 Cinchocaine
Classification of Japanese OTC drugs > Agents for  urogenital organs and anus > 30 Hemorrhoid drugs for external use
Risk category of Japanese OTC drugs > Second-class OTC drugs > Inorganic and organic chemicals > Dibucaine
Drug groups > Neuropsychiatric agent > DG02030  Anesthetics > DG01675  Local anesthetic > DG01673  Amide type local anesthetic > DG00297  Dibucaine
Target-based classification of drugs > Ion channels > Voltage-gated ion channels > Sodium channels > SCN1A
Target-based classification of drugs > Ion channels > Voltage-gated ion channels > Sodium channels > SCN2A
Target-based classification of drugs > Ion channels > Voltage-gated ion channels > Sodium channels > SCN3A
Target-based classification of drugs > Ion channels > Voltage-gated ion channels > Sodium channels > SCN4A
Target-based classification of drugs > Ion channels > Voltage-gated ion channels > Sodium channels > SCN5A
Target-based classification of drugs > Ion channels > Voltage-gated ion channels > Sodium channels > SCN8A
Target-based classification of drugs > Ion channels > Voltage-gated ion channels > Sodium channels > SCN9A
Target-based classification of drugs > Ion channels > Voltage-gated ion channels > Sodium channels > SCN10A
Target-based classification of drugs > Ion channels > Voltage-gated ion channels > Sodium channels > SCN11A

Comment
Same as: C07879
ATC code: C05AD04 D04AB02 N01BB06 S01HA06 S02DA04
Chemical structure group: DG00297

Cross-references
CAS: 85-79-0
PubChem: 7847798
ChEBI: 247956
LigandBox: D00733
J-GLOBAL: J3.887C
